Extracellular exchange in Salmonella pan-reactome
Subsystem of iYS1720, a genome-scale metabolic model of Salmonella pan-reactome. It holds 472 reactions.

Boundary reactions, extracellular space, both ways: Co2+; Calcium; Cob(I)alamin; Chloride; H2O; H+; Potassium; Magnesium; Manganese; Molybdate; Sodium; Ammonium; O2; 2,3-Dihydroxybenzoate; CO2; Copper; Fe2+; Iron (Fe3+); D-Glucose; Phosphate; Sulfate; Tungstate; Zinc.

Boundary reactions, extracellular space, leaves the system: CMP; (R)-Propane-1,2-diol; (S)-Propane-1,2-diol; 1,4-alpha-D-glucan; 1,5-Diaminopentane; 2',3'-Cyclic AMP; 2',3'-Cyclic CMP; 2',3'-Cyclic GMP; 2',3'-Cyclic UMP; 2,3-diaminopropionate; Meso-2,6-Diaminoheptanedioate; 2-Dehydro-3-deoxy-D-gluconate; 3,4-Dihydroxyphenylacetaldehyde; 3 AMP; 3 CMP; Guanosine 3 phosphate; 3-hydroxycinnamic acid; 3-(3-hydroxy-phenyl)propionate; 3 UMP; 4-Aminobutanoate; 4-Hydroxyphenylacetaldehyde; 5-Dehydro-D-gluconate; L-alanine-D-glutamate-meso-2,6-diaminoheptanedioate-D-alanine; L-alanine-D-glutamate-meso-2,6-diaminoheptanedioate; Acetate; Acetoacetate; Acetaldehyde; N-Acetyl-D-galactosamine 1-phosphate; N-Acetyl-D-galactosamine; N-Acetyl-D-glucosamine 1-phosphate; N-Acetyl-D-glucosamine; N-Acetyl-D-mannosamine; N-Acetylmuramate; N-Acetylneuraminate; 4-Amino-4-deoxy-L-arabinose modified core oligosaccharide lipid A; O-Acetyl-L-serine; Adenine; Adenosine; Adenosylcobalamin; Silver; Agmatine; 2-Oxoglutarate; Beta-Alanine; D-Alanine; L-Alanine; D-Alanyl-D-alanine; D-Allose; Allantoin; AMP; N-Acetyl-D-glucosamine(anhydrous)N-Acetylmuramic acid; L-Arabinose; Aerobactin minus Fe3; Aerobactin; L-Arginine; L-Ascorbate; L-Asparagine; Arsenite; L-Aspartate; Butyrate (n-C4:0); Butanesulfonate; Cobinamide; Cadmium; Cys Gly; Choline; Citrate; Isocitrate; Cis-Aconitate; Glycine; D-Glyceraldehyde; Glycine betaine; Glycerol 2-phosphate; Glycerol 3-phosphate; (R)-Glycerate; Glycerol; Glycolate; GMP; Guanosine; Oxidized glutathione; Reduced glutathione; GTP; Guanine; Hydrogen; Hydrogen peroxide; Hydrogen sulfide; Hepta-acylated core oligosaccharide lipid A (E. coli); Hepta-acylated KDO(2)-lipid (A); Hexadecanoate (n-C16:0); Hexadecenoate (n-C16:1); Mercury charged 2; L-Histidine; L-Homoserine; Hexanoate (n-C6:0); Hypoxanthine; L-Idonate; L-Isoleucine; IMP; Indole; Myo-Inositol; Inosine; Isethionic acid; KDO(2)-lipid IV(A); D-Lactate; L-Lactate; Lactose; L-Leucine; Cold adapted KDO(2)-lipid (A); KDO(2)-lipid (A); L-Lysine; L-Lyxose; D-Malate; L-Malate; Maltose; Maltohexaose; Maltopentaose; Maltotriose; Maltotetraose; D-Mannose 6-phosphate; D-Mannose; 2(alpha-D-Mannosyl)-D-glycerate; Melibiose; D-Methionine; L-Methionine; L-methionine-R-sulfoxide; L-Methionine Sulfoxide; Myo-Inositol hexakisphosphate; S-Methyl-L-methionine; D-Mannitol; Methanesulfonate; Nitrous oxide; Nicotinate; Nickel; NMN; Nitrite; Nitrate; Nitric oxide; Superoxide anion; Octadecanoate (n-C18:0); Octadecenoate (n-C18:1); Octanoate (n-C8:0); 2-Aminoethylphosphonate; 4 Hydroxyphenylacetic acid C8H8O3; Residual-atoms-of-reaction-DMBZIDSYN; O-antigen-x20-core-oligosaccharide-lipid-A; Salmochelin-S4; Salmochelin-S4-Fe-III; Salmochelin-SX; D-Tagatose; Aminoimidazole-riboside; Phosphoenolpyruvate; D-Glycerate 2-phosphate.

Boundary reactions, extracellular space, leaves the system: 3-Phospho-D-glycerate; Tetrathionate; Formamide; D-tartrate; 4-Aminobenzoate; Ferrioxamine-B; Ferrioxamine-B-fe; Ferrioxamine-E; Ferrioxamine-E-fe; Ferrioxamine-G; Ferrioxamine-G-fe; Deoxyribose; N Ribosylnicotinamide; Undecaprenyl diphosphate galactose-rhamnose-mannose-abequose-acetyl; Tricarballylate; Trithionate; Membrane LPS mixture; Undecaprenyl diphosphate galactose-rhamnose-mannose-abequose; 4-Hydroxy-L-threonine; 2-3-dihydroxybenzoylserine trimer; 2-3-dihydroxybenzoylserine trimer-Fe-III; Salmochelin-S2; Salmochelin-S2-Fe-III; L-gulonate; 1-deoxy-D-xylulose; Undecaprenyl diphosphate galactose-rhamnose-mannose min; Membrane LPS mixture min; Core-oligosaccharide-lipid-A min; Enterobacterial-common-antigen-x4-minimal core-oligosaccharide-lipid-A; Extracellular lipopolysaccharide group O:51 with a short O antigen polysaccharide; Extracellular lipopolysaccharide group O:57 with a short O antigen polysaccharide; Extracellular lipopolysaccharide group O:18 with a long O antigen polysaccharide; Extracellular lipopolysaccharide group O:28ac with a very long O antigen polysaccharide; Extracellular lipopolysaccharide group O:1 3 19 with a long O antigen polysaccharide; Extracellular lipopolysaccharide group O:21 with a short O antigen polysaccharide; Extracellular lipopolysaccharide group O:38 with a long O antigen polysaccharide; Extracellular lipopolysaccharide group O:16 with a long O antigen polysaccharide; Lipopolysaccharide O:9 46: Lipid A - [Undecaprenyl-diphosphate-galactose-(alpha 1->3)-rhamnose-(alpha 1->4)-mannose-(alpha1->3)-tyvelose] 25; Extracellular lipopolysaccharide group O:8 with a long O antigen polysaccharide; Extracellular lipopolysaccharide group O:40 with a very long O antigen polysaccharide; Extracellular lipopolysaccharide group O:57 with a long O antigen polysaccharide; Extracellular lipopolysaccharide group O:51 with a long O antigen polysaccharide; Extracellular lipopolysaccharide group O:13 with a long O antigen polysaccharide; Extracellular lipopolysaccharide group O:18 with a very long O antigen polysaccharide; Extracellular lipopolysaccharide group O:53 with a very long O antigen polysaccharide; Extracellular lipopolysaccharide group O:17 with a short O antigen polysaccharide; Extracellular lipopolysaccharide group O:28ab with a very long O antigen polysaccharide; Periplasmic lipopolysaccharide group O:3 10 with a short O antigen polysaccharide; Periplasmic lipopolysaccharide group O:XX with a very long O antigen polysaccharide; Extracellular lipopolysaccharide group O:9 with a long O antigen polysaccharide; Periplasmic lipopolysaccharide group O:62 with a short O antigen polysaccharide; Extracellular lipopolysaccharide group O:7 with a long O antigen polysaccharide; Extracellular lipopolysaccharide group O:41 with very long O antigen; Extracellular lipopolysaccharide group O:47 with a very long O antigen polysaccharide; Extracellular lipopolysaccharide group O:28ac with a short O antigen polysaccharide; Extracellular lipopolysaccharide group O:58 with a short O antigen polysaccharide; Extracellular lipopolysaccharide group O:21 with a long O antigen polysaccharide; Periplasmic lipopolysaccharide group O:1 3 19 with a very long O antigen polysaccharide; Periplasmic lipopolysaccharide group O:59 with a short O antigen polysaccharide; Periplasmic lipopolysaccharide group O:39 with a very long O antigen polysaccharide; Extracellular lipopolysaccharide group O:38 with a short O antigen polysaccharide; Periplasmic lipopolysaccharide group O:65 with a short O antigen polysaccharide; Periplasmic lipopolysaccharide group O:7 with a short O antigen polysaccharide; Extracellular lipopolysaccharide group O:21 with a very long O antigen polysaccharide; Extracellular lipopolysaccharide group O:30 with a short O antigen polysaccharide; Extracellular lipopolysaccharide group O:44 with a short O antigen polysaccharide; Extracellular lipopolysaccharide group O:42 with a long O antigen polysaccharide; Lipopolysaccharide O:9 46: Lipid A - [Undecaprenyl-diphosphate-galactose-(alpha 1->3)-rhamnose-(alpha 1->4)-mannose-(alpha1->3)-tyvelose] 15; Periplasmic lipopolysaccharide group O:2 with a very long O antigen polysaccharide; Extracellular lipopolysaccharide group O:59 with a very long O antigen polysaccharide; Extracellular lipopolysaccharide group O:63 with a short O antigen polysaccharide; Periplasmic lipopolysaccharide group O:9 with a very long O antigen polysaccharide; Periplasmic lipopolysaccharide group O:42 with a very long O antigen polysaccharide; Periplasmic lipopolysaccharide group O:63 with a long O antigen polysaccharide; Periplasmic lipopolysaccharide group O:65 with a long O antigen polysaccharide; Extracellular lipopolysaccharide group O:40 with a long O antigen polysaccharide; Periplasmic lipopolysaccharide group O:6 14 with a very long O antigen polysaccharide; Periplasmic lipopolysaccharide group O:44 with a long O antigen polysaccharide; Periplasmic lipopolysaccharide group O:50 with a short O antigen polysaccharide; Extracellular lipopolysaccharide group O:57 with a very long O antigen polysaccharide; Periplasmic lipopolysaccharide group O:8 with a very long O antigen polysaccharide; Extracellular lipopolysaccharide group O:60 with a very long O antigen polysaccharide; Extracellular lipopolysaccharide group O:66 with a short O antigen polysaccharide; Extracellular lipopolysaccharide group O:11 with a very long O antigen polysaccharide; Periplasmic lipopolysaccharide group O:48 with a short O antigen polysaccharide; Periplasmic lipopolysaccharide group O:38 with a very long O antigen polysaccharide; Extracellular lipopolysaccharide group O:35 with a very long O antigen polysaccharide; Periplasmic lipopolysaccharide group O:43 with a short O antigen polysaccharide; Extracellular lipopolysaccharide group O:16 with a short O antigen polysaccharide; Extracellular lipopolysaccharide group O:53 with a short O antigen polysaccharide; Extracellular lipopolysaccharide group O:3 10 with a very long O antigen polysaccharide; Extracellular lipopolysaccharide group O:XX with a short O antigen polysaccharide; Extracellular lipopolysaccharide group O:17 with a very long O antigen polysaccharide; Extracellular lipopolysaccharide group O:8 with a short O antigen polysaccharide; Periplasmic lipopolysaccharide group O:28ac with a long O antigen polysaccharide; Periplasmic lipopolysaccharide group O:43 with a long O antigen polysaccharide; Periplasmic lipopolysaccharide group O:52 with a short O antigen polysaccharide; Periplasmic lipopolysaccharide group O:48 with a very long O antigen polysaccharide; Periplasmic lipopolysaccharide group O:41 with a very long O antigen polysaccharide; Extracellular lipopolysaccharide group O:60 with a long O antigen polysaccharide; Periplasmic lipopolysaccharide group O:47 with a long O antigen polysaccharide; Periplasmic lipopolysaccharide group O:45 with a long O antigen polysaccharide; Extracellular lipopolysaccharide group O:62 with a long O antigen polysaccharide; Periplasmic lipopolysaccharide group O:65 with a very long O antigen polysaccharide; Periplasmic lipopolysaccharide group O:28ab with a short O antigen polysaccharide; Periplasmic lipopolysaccharide group O:30 with a very long O antigen polysaccharide; Periplasmic lipopolysaccharide group O:48 with a long O antigen polysaccharide; Extracellular lipopolysaccharide group O:58 with a very long O antigen polysaccharide; Extracellular lipopolysaccharide group O:66 with a very long O antigen polysaccharide; Periplasmic lipopolysaccharide group O:35 with a short O antigen polysaccharide; Periplasmic lipopolysaccharide group O:41 with a long O antigen polysaccharide; Extracellular lipopolysaccharide group O:40 with a short O antigen polysaccharide; Extracellular lipopolysaccharide group O:52 with a very long O antigen polysaccharide; Periplasmic lipopolysaccharide group O:2 with a short O antigen polysaccharide; Extracellular lipopolysaccharide group O:47 with a short O antigen polysaccharide; Extracellular lipopolysaccharide group O:13 with a very long O antigen polysaccharide; Periplasmic lipopolysaccharide group O:35 with a long O antigen polysaccharide; Periplasmic lipopolysaccharide group O:7 with a very long O antigen polysaccharide; Periplasmic lipopolysaccharide group O:39 with a short O antigen polysaccharide; Periplasmic lipopolysaccharide group O:43 with a very long O antigen polysaccharide; Extracellular lipopolysaccharide group O:16 with a very long O antigen polysaccharide; Lipopolysaccharide O:9 46: Lipid A - [Undecaprenyl-diphosphate-galactose-(alpha 1->3)-rhamnose-(alpha 1->4)-mannose-(alpha1->3)-tyvelose] 100; Periplasmic lipopolysaccharide group O:42 with a short O antigen polysaccharide; Periplasmic lipopolysaccharide group O:6 14 with a short O antigen polysaccharide; Periplasmic lipopolysaccharide group O:50 with a very long O antigen polysaccharide; Periplasmic lipopolysaccharide group O:28ab with a long O antigen polysaccharide; Periplasmic lipopolysaccharide group O:63 with a very long O antigen polysaccharide; Periplasmic lipopolysaccharide group O:39 with a long O antigen polysaccharide; Periplasmic lipopolysaccharide group O:17 with a long O antigen polysaccharide; Lipopolysaccharide O:67: Lipid A - [galactose-(beta1->3)-galactofuranose-(alpha1->3)] 20; Periplasmic lipopolysaccharide group O:XX with a long O antigen polysaccharide; Extracellular lipopolysaccharide group O:54 with a short O antigen polysaccharide; Extracellular lipopolysaccharide group O:50 with a long O antigen polysaccharide; Extracellular lipopolysaccharide group O:6 14 with a long O antigen polysaccharide; Periplasmic lipopolysaccharide group O:66 with a long O antigen polysaccharide; Periplasmic lipopolysaccharide group O:52 with a long O antigen polysaccharide; Periplasmic lipopolysaccharide group O:51 with a very long O antigen polysaccharide; Periplasmic lipopolysaccharide group O:58 with a long O antigen polysaccharide; Extracellular lipopolysaccharide group O:44 with a very long O antigen polysaccharide; Periplasmic lipopolysaccharide group O:11 with a long O antigen polysaccharide; Periplasmic lipopolysaccharide group O:1 3 19 with a short O antigen polysaccharide; Extracellular lipopolysaccharide group O:53 with a long O antigen polysaccharide; Periplasmic lipopolysaccharide group O:18 with a short O antigen polysaccharide; Periplasmic lipopolysaccharide group O:3 10 with a long O antigen polysaccharide; Periplasmic lipopolysaccharide group O:62 with a very long O antigen polysaccharide; Extracellular lipopolysaccharide group O:2 with a long O antigen polysaccharide; Periplasmic lipopolysaccharide group O:45 with a short O antigen polysaccharide; Periplasmic lipopolysaccharide group O:59 with a long O antigen polysaccharide; Periplasmic lipopolysaccharide group O:45 with a very long O antigen polysaccharide; Periplasmic lipopolysaccharide group O:9 with a short O antigen polysaccharide.

Boundary reactions, extracellular space, leaves the system: Periplasmic lipopolysaccharide group O:60 with a short O antigen polysaccharide; Periplasmic lipopolysaccharide group O:11 with a short O antigen polysaccharide; Extracellular lipopolysaccharide group O:30 with a long O antigen polysaccharide; Periplasmic lipopolysaccharide group O:13 with a short O antigen polysaccharide; Core oligosaccharide lipid A; Coprogen; Coprogen unloaded (no Fe(III)); L-Carnitine; Cytosine; Cu+; Hydrogen cyanide; Cyanate; D-Cysteine; L-Cysteine; L Cystine; Cytidine; Deoxyadenosine; DAMP; Decanoate (n-C10:0); DCMP; Deoxycytidine; Dodecanoate (n-C12:0); DGMP; Deoxyguanosine; Dihydroxyacetone; DIMP C10H12N4O7P; Deoxyinosine; Dimethyl sulfide; Dimethyl sulfoxide; Dopamine; DTMP; DUMP; Deoxyuridine; (enterobacterial common antigen)x4 core oligosaccharide lipid A; Phosphoethanolamine KDO(2)-lipid (A); Enterochelin; Ethanolamine; Ethanesulfonate; Ethanol; D-Fructose 6-phosphate; Formaldehyde; Fe(III)dicitrate; Ferric 2,3-dihydroxybenzoylserine; Fe(III)hydroxamate; Fe(III)hydoxamate, unloaded; Ferrichrome; Ferrichrome minus Fe(III); Fe-enterobactin; Generic ferrioxamine-Fe-III; Ferroxamine minus Fe(3); Formate; D-Fructose; Fructoselysine; D-Fructuronate; L-Fucose; Fumarate; D-Glucose 1-phosphate; Sn-Glycero-3-phosphocholine; Sn-Glycero-3-phosphoethanolamine; Glycerophosphoglycerol; Sn-Glycero-3-phospho-1-inositol; Glycerophosphoserine; D-Glucose 6-phosphate; Alpha-D-Galactose 1-phosphate; Beta D-Galactose; D-Galactose; D-Galactarate; D-Galactonate; L-Galactonate; Galactitol; D-Galacturonate; D-Glucosamine 6-phosphate; D-Glucosamine; Gamma-butyrobetaine; GDP; D-Gluconate; D-Glucarate; D-Glucuronate 1-phosphate; D-Glucuronate; L-Glutamine; L-Glutamate; Ornithine; Orotate; Oxaloacetate; Phenylacetaldehyde; Phenethylamine; L-Phenylalanine; Protoheme; (R)-Pantothenate; Propionate (n-C3:0); Propanal; Phenylpropanoate; Phosphonate; L-Proline; L-Prolinylglycine; Psicoselysine; O-Phospho-L-serine; Putrescine; Pyruvate; Alpha-D-Ribose 5-phosphate; D-Ribose; L-Rhamnose; D-Sorbitol; D-Serine; L-Serine; Shikimate; Sulfur dioxide; Sulfite; Spermidine; Succinate; Sucrose; Sulfoacetate; L-tartrate; Taurine; Thiocyanate; Thiamin; L-Threonine; L-Threonine O-3-phosphate; Thymine; Thymidine; Trimethylamine; Trimethylamine N-oxide; Trehalose; L-Tryptophan; Thiosulfate; Tetradecanoate (n-C14:0); Tetradecenoate (n-C14:1); Tyramine; L-Tyrosine; Phosphotyrosine; UDP-N-acetyl-D-glucosamine; UDP-N-acetyl-D-galactosamine; UDPglucose; UDPgalactose; UDP-D-glucuronate; UMP; Uracil; Urea; Uridine; L-Valine; Xanthine; Xanthosine 5'-phosphate; Xanthosine; D-Xylose; L-Xylulose.

Boundary reactions, extracellular space, closed by default: Chitobiose; Pyridoxine; Pyridoxal; Pyridoxamine.